MNXR183276: 7-deaza-7-carboxyguanine synthase

Reaction: H(+) + 6-carboxy-5,6,7,8-tetrahydropterin = NH4(+) + 7-carboxy-7-carbaguanine
Mass and charge balanced.
Compounds:
- H(+) (MNXM1; mnx:PROTON), H, charge 1, SMILES [H+]
- 6-carboxy-5,6,7,8-tetrahydropterin (MNXM3194; chebi:61032), C7H8N5O3, charge -1, SMILES NC1=NC2=C(NC(C(=O)[O-])CN2)C(=O)N1
- NH4(+) (MNXM729302; chebi:28938), H4N, charge 1, SMILES [H][N+]([H])([H])[H]
- 7-carboxy-7-carbaguanine (MNXM737298; chebi:61036), C7H5N4O3, charge -1, SMILES NC1=NC2=C(C(=O)N1)C(C(=O)[O-])=CN2
EC numbers: 4.3.99.3 (7-carboxy-7-deazaguanine synthase)

The same reaction in each source database:
- BiGG CDGS (7-deaza-7-carboxyguanine synthase): 7-deaza-7-carboxyguanine + Ammonium = 6-carboxy-5,6,7,8-tetrahydropterin + H+
- KEGG R10002 (6-carboxy-5,6,7,8-tetrahydropterin ammonia-lyase): 6-Carboxy-5,6,7,8-tetrahydropterin <=> 7-Carboxy-7-carbaguanine + Ammonia
- MetaCyc RXN0-6575: H+ + 6-carboxy-5,6,7,8-tetrahydropterin => 7-carboxy-7-deazaguanine + ammonium
- Rhea 27974: 6-carboxy-5,6,7,8-tetrahydropterin + H(+) = 7-carboxy-7-carbaguanine + NH4(+)
- ModelSEED rxn39964 (6-carboxy-5,6,7,8-tetrahydropterin ammonia-lyase): H+ + 6-Carboxy-5,6,7,8-tetrahydropterin = NH3 + 7-Carboxy-7-carbaguanine
- ModelSEED rxn47967: H+ + 6-Carboxy-5,6,7,8-tetrahydropterin = NH4+ + 7-Carboxy-7-carbaguanine
